Rars1 (MGI:MGI:1914297)
Organism: Mus musculus
Type: Gene Ontology causal activity model

Other statements:
- Rars1 (located in mitochondrion) [high throughput direct assay: PMID 18614015]